MNXR164730: reaction in the MetaNetX namespace

Reaction: UDP (MNXM1102128) + H(+) (MNXM1) + 2-Methoxycarbonylphenyl beta-D-glucopyranoside (MNXM819166) = methyl salicylate (MNXM12250) + UDP-alpha-D-glucose (MNXM1364019)
Mass and charge balanced.
Compounds:
- UDP (MNXM1102128; chebi:58223), C9H11N2O12P2, charge -3, SMILES O=C1C=CN([C@@H]2O[C@H](COP(=O)([O-])OP(=O)([O-])[O-])[C@@H](O)[C@H]2O)C(=O)N1
- H(+) (MNXM1; mnx:PROTON), H, charge 1, SMILES [H+]
- 2-Methoxycarbonylphenyl beta-D-glucopyranoside (MNXM819166; chebi:168882), C14H18O8, charge 0, SMILES COC(=O)C1=C(O[C@@H]2O[C@H](CO)[C@@H](O)[C@H](O)[C@H]2O)C=CC=C1
- methyl salicylate (MNXM12250; chebi:31832), C8H8O3, charge 0, SMILES COC(=O)C1=C(O)C=CC=C1
- UDP-alpha-D-glucose (MNXM1364019; chebi:58885), C15H22N2O17P2, charge -2, SMILES O=C1C=CN([C@@H]2O[C@H](COP(=O)([O-])OP(=O)([O-])O[C@H]3O[C@H](CO)[C@@H](O)[C@H](O)[C@H]3O)[C@@H](O)[C@H]2O)C(=O)N1
EC numbers: 2.4.1

The same reaction in each source database:
- MetaCyc RXN-20310: UDP-alpha-D-glucose + methylsalicylate => methylsalicylate-2-O-beta-D-glucoside + UDP + H+
